ccdc28b (ZFIN:ZDB-GENE-060208-3)
Organism: Danio rerio
Type: Gene Ontology causal activity model

Annotated activities:
- ccdc28b acts causally upstream of or within cilium assembly [mutant phenotype: PMID 23015189]